MUM3 (SGD:S000005824)
GO-CAM causal activity model. Organism: Saccharomyces cerevisiae S288C.

Annotated activities:
- MUM3 has acyltransferase activity [PMID 9259571]
- MUM3 acts in phospholipid biosynthetic process [PMID 9259571]
- MUM3 acts in ascospore wall assembly [PMID 15590821]
Other statements:
- MUM3 has no recorded location [GO_REF:0000015]